Disease: Pfeiffer syndrome
KEGG disease H01756
Category: Congenital malformation

Pfeiffer syndrome is a rare autosomal dominant disorder characterized by craniosynostosis, brachycephaly, midface hypoplasia, and broad and deviated thumbs and great toes. Based on the severity of the phenotype, Pfeiffer syndrome is divided into three subtypes. Type 1 involves individuals with mild manifestations including brachycephaly, midface hypoplasia and finger and toe abnormalities. It is associated with normal intelligence and generally good outcome. Type 2 consists of cloverleaf skull, extreme proptosis, finger and toe abnormalities, elbow ankylosis or synostosis, developmental delay and neurological complications. Type 3 is similar to type 2 but without a cloverleaf skull. Mutations of the FGFR1 gene or FGFR2 gene can cause Pfeiffer syndrome.

Genes
FGFR1 (fibroblast growth factor receptor 1)
FGFR2 (fibroblast growth factor receptor 2)

Pathways
MAPK signaling pathway (hsa04010)

Networks
MAPK signaling (nt06526)

Parent group
Syndromic craniosynostoses

Classification
Human diseases in ICD-11 classification > 20 Developmental anomalies > Multiple developmental anomalies or syndromes > LD24  Syndromes with skeletal anomalies as a major feature
Pathway-based classification of diseases > Signal transduction > nt06526  MAPK signaling

Comment
See also H00458 Craniosynostosis.

Cross-references
ICD-11: LD24.G0
MeSH: D000168
OMIM: 101600

References
Johnson D and Wilkie AO. Craniosynostosis. Eur J Hum Genet 19:369-76 (2011) doi:10.1038/ejhg.2010.235
Vogels A and Fryns JP. Pfeiffer syndrome. Orphanet J Rare Dis 1:19 (2006) doi:10.1186/1750-1172-1-19
Muenke M et al. A common mutation in the fibroblast growth factor receptor 1 gene in Pfeiffer syndrome. Nat Genet 8:269-74 (1994) PMID:7874169 [FGFR1]
Rutland P et al. Identical mutations in the FGFR2 gene cause both Pfeiffer and Crouzon syndrome phenotypes. Nat Genet 9:173-6 (1995) PMID:7719345 [FGFR2]
